MNXR159158: Metabolism (Formation/Degradation) of LeuAlaArg

Reaction: L-alanine (MNXM1105732) + L-leucine (MNXM1106761) + L-arginine (MNXM739527) = Leucyl-Alanyl-Arginine (MNXM744763) + 2 H2O (WATER)
Mass and charge balanced.

The same reaction in each source database:
- BiGG LEUALAARGr (Metabolism (Formation/Degradation) of LeuAlaArg): L-Alanine + L-Arginine + L-Leucine = 2 H2O H2O + Leucyl-Alanyl-Arginine
- VMH LEUALAARGr: 2 Water + Leucyl-Alanyl-Arginine => L-alanine + L-arginine + L-leucine
